Il1b: innate immunity interactions
Curated in InnateDB. Organism: Mus musculus.

- Atf3 physically associates with the Il1b promoter (physical association; Il1b DNA). chromatin immunoprecipitation assay, macrophage, ascites, PMID 24951825
- Parp1 physically associates with Il1b promoter (physical association; Il1b DNA). chromatin immunoprecipitation assay, microglial cell, brain, PMID 25161822
- Rela (p65) physically associates with the Il1b enhancer (physical association; Il1b DNA). chromatin immunoprecipitation assay, macrophage, bone marrow, PMID 23932714
- Rela physically associates with Il1b promoter (physical association; Il1b DNA). chromatin immunoprecipitation assay, microglial cell, brain, PMID 25161822